tph1a (ZFIN:ZDB-GENE-030317-1)
GO-CAM causal activity model. Organism: Danio rerio.

Annotated activities:
- tph1a acts causally upstream of or within regulation of hematopoietic stem cell differentiation [genetic interaction: PMID 27424782]